# GDP-mannose 4,6-dehydratase (GDP-mannose 4,6 dehydratase 1, GMD1, UniProt Q9SNY3)

Organism: Arabidopsis thaliana
Cofactors: NADP
EC: 4.2.1.47

## Function
GDP-mannose 4,6 dehydratase is an enzyme found in the cytosol that catalyzes a reaction in mannose metabolism whereby GDP-mannose is converted into GDP-4-dehydro-6-deoxy-D-mannose. It requires NADP as a cofactor. In Arabidopsis thaliana, it is encoded by 2 genes (GMD1, MUR1).

## Reactions catalysed
Guanosine diphosphate mannose => GDP-4-Dehydro-6-deoxy-D-mannose + Water